Organism: Thermotoga sp. (strain RQ2)

Sub-pathway: chorismate from D-erythrose 4-phosphate and phosphoenolpyruvate
Step 3 of 7: 3-dehydroquinate dehydratase, gene aroQ (TRQ2_0586), UniProt B1L9E1, EC 4.2.1.10
  3-dehydroquinate = 3-dehydroshikimate + H2O [RHEA:21096]
  Function: Catalyzes a trans-dehydration via an enolate intermediate.
  Evidence for the pathway: by sequence model
Step 4 of 7: Shikimate dehydrogenase, gene aroE (TRQ2_0589), UniProt B1L9E4, EC 1.1.1.25
  shikimate + NADP(+) = 3-dehydroshikimate + NADPH + H(+) [RHEA:17737]
Step 6 of 7: 3-phosphoshikimate 1-carboxyvinyltransferase, gene aroA (TRQ2_0590), UniProt B1L9E5, EC 2.5.1.19
  3-phosphoshikimate + phosphoenolpyruvate => 5-O-(1-carboxyvinyl)-3-phosphoshikimate + phosphate [RHEA:21256]
  Location: Cytoplasm
  Evidence for the pathway: by sequence model
Step 7 of 7: Chorismate synthase, gene aroC (TRQ2_0588), UniProt B1L9E3, EC 4.2.3.5
  5-O-(1-carboxyvinyl)-3-phosphoshikimate = chorismate + phosphate [RHEA:21020]
  Cofactors: FMNH2
  Evidence for the pathway: by sequence model

Pathway: chorismate biosynthesis (metabolic intermediate biosynthesis) in Thermotoga sp. (strain RQ2).
